EC 4.2.3.53: (+)-endo-beta-bergamotene synthase [(2Z,6Z)-farnesyl diphosphate cyclizing]

Reaction catalysed:
- (2Z,6Z)-farnesyl diphosphate = (+)-endo-beta-bergamotene + diphosphate
Comments:
- The enzyme synthesizes a mixture of sesquiterpenoids from (2Z,6Z)-farnesyl diphosphate.
- Following dephosphorylation of (2Z,6Z)-farnesyl diphosphate, the (2Z,6Z)-farnesyl carbocation is converted to either the (6R)- or the (6S)-bisabolyl cations depending on the stereochemistry of the 6,1 closure.
- The (6R)-bisabolyl cation will then lead to the formation of (+)-alpha-santalene (see EC 4.2.3.50), while the (6S)-bisabolyl cation will give rise to (-)-endo-alpha-bergamotene (see EC 4.2.3.54), as well as (+)-endo-beta-bergamotene.
- Small amounts of (-)-epi-beta-santalene are also formed from the (6R)-bisabolyl cation and small amounts of (-)-exo-alpha-bergamotene are formed from the (6S)-bisabolyl cation.
Class: Lyases (EC 4.-.-.-) > Carbon-oxygen lyases (EC 4.2.-.-) > Acting on phosphates (EC 4.2.3.-)
Rhea reactions: (2Z,6Z)-farnesyl diphosphate = (+)-endo-beta-bergamotene + diphosphate (RHEA:30467)
Cofactors recorded on its proteins: Mg(2+) (1), Mn(2+) (1)

Swiss-Prot proteins (1 in 1 organisms):
- Solanum habrochaites (Wild tomato) (Lycopersicon hirsutum): SBS (B8XA41)
